# Insulin signaling complex (INSR-Irs1-Khdrbs1-Pik3r1)
Organism: Mammalia
Source: CORUM 5.0

Subunits:
INSR
Irs1
Khdrbs1
Pik3r1